methanogenesis from methylamine

Source: MetaCyc pathway diagram

Identifier: PWY-5247

Processes:
1. H+ + methylamine + a [Co(I) methylamine-specific corrinoid protein] => a [methyl-Co(III) methylamine-specific corrinoid protein] + ammonium
   catalysed by: MtmB
2. a [methyl-Co(III) methylamine-specific corrinoid protein] + coenzyme M => methyl-CoM + a [Co(I) methylamine-specific corrinoid protein] + H+
   catalysed by: MtbA
